A compound

## Properties
Formula: C16H28N2O14PR

## Reactions
Dolichyl diphosphooligosaccharide + H2O <=> this compound + Dolichyl phosphate (R04272, EC 3.6.1.44)

The compound described above: Oligosaccharide phosphate
KEGG compound C03632

## Comment
Generic compound in reaction hierarchy

## Cross-references
PubChem: 6415
